Col8a1
Organism: Mus musculus
Protein name: Collagen alpha-1(VIII) chain

Receptors in cell-cell communication lists:
1. Itga1 (Integrin alpha-1): listed by Cain 2020, CellTalkDB, ConnectomeDB2025, OmniPath ligrecextra, Skelly 2018; inferred from the human pair; PMID 12482545, 10666376, 16713569
2. Itga2 (Integrin alpha-2): listed by Cain 2020, CellTalkDB, ConnectomeDB2025, OmniPath ligrecextra, Skelly 2018; inferred from the human pair; PMID 12482545, 10666376, 16713569
3. Itga1+Itgb1: listed by LIANA mouse consensus
4. Itga10+Itgb1: listed by LIANA mouse consensus
5. Itga11+Itgb1: listed by LIANA mouse consensus
6. Itga2+Itgb1: listed by LIANA mouse consensus
7. Itgb1 (Integrin beta-1): listed by ConnectomeDB2025; inferred from the human pair; PMID 39732719
8. Slc4a11 (Solute carrier family 4 member 11): listed by ConnectomeDB2025; inferred from the human pair; PMID 31691803